MNXR157715: Galactolipid galactosyltransferase(18:1(9Z)/16:1(9Z))

Reaction: 1,2-Diacyl-sn-glycerol(20:5(5Z,8Z,11Z,14Z,17Z)/16:0) (MNXM1091563) + Digalactosyldiacylglycerol (1-(9Z)-octadecenoyl,2-(9Z)-hexadecenoyl, 18:1(9Z)/16:1(9Z)) (MNXM146384) = 1,2-Diacyl-3-O-galactosyl-sn-glycerol(20:5(5Z,8Z,11Z,14Z,17Z)/16:0) (MNXM1093377) + Monogalactosyldiacylglycerol (1-(9Z)-octadecenoyl,2-(9Z)-hexadecenoyl, 18:1(9Z)/16:1(9Z)) (MNXM147159)
Not balanced or not checked.
Compounds:
- 1,2-Diacyl-sn-glycerol(20:5(5Z,8Z,11Z,14Z,17Z)/16:0) (MNXM1091563; biggM:12dgr205n3160)
- Digalactosyldiacylglycerol (1-(9Z)-octadecenoyl,2-(9Z)-hexadecenoyl, 18:1(9Z)/16:1(9Z)) (MNXM146384; biggM:dgdg1819Z1619Z)
- 1,2-Diacyl-3-O-galactosyl-sn-glycerol(20:5(5Z,8Z,11Z,14Z,17Z)/16:0) (MNXM1093377; biggM:mgdg205n3160)
- Monogalactosyldiacylglycerol (1-(9Z)-octadecenoyl,2-(9Z)-hexadecenoyl, 18:1(9Z)/16:1(9Z)) (MNXM147159; biggM:mgdg1819Z1619Z)

The same reaction in each source database:
- BiGG GGGT_OLE_HDE_7_h (Galactolipid galactosyltransferase(18:1(9Z)/16:1(9Z))): Digalactosyldiacylglycerol (1-(9Z)-octadecenoyl,2-(9Z)-hexadecenoyl, 18:1(9Z)/16:1(9Z)) + 1,2-Diacyl-sn-glycerol(20:5(5Z,8Z,11Z,14Z,17Z)/16:0) = Monogalactosyldiacylglycerol (1-(9Z)-octadecenoyl,2-(9Z)-hexadecenoyl, 18:1(9Z)/16:1(9Z)) + 1,2-Diacyl-3-O-galactosyl-sn-glycerol(20:5(5Z,8Z,11Z,14Z,17Z)/16:0)
